MNXR199251: Fe(II):oxygen oxidoreductase ([FeO(OH)]core-producing)

Reaction: 4 Fe(2+) (MNXM1370983) + O2 (MNXM735438) + 6 H2O (WATER) = 4 Iron(III) oxide-hydroxide (MNXM1565564) + 8 H(+) (MNXM1)
Mass and charge balanced.
Compounds:
- Fe(2+) (MNXM1370983; chebi:29033), Fe, charge 2, SMILES [Fe+2]
- O2 (MNXM735438; chebi:15379), O2, charge 0, SMILES O=O
- H2O (WATER; mnx:WATER), H2O, charge 0, SMILES [H]O[H]
- Iron(III) oxide-hydroxide (MNXM1565564; keggC:C22881), HFeO2, charge 0, SMILES [H]O[Fe]=O
- H(+) (MNXM1; mnx:PROTON), H, charge 1, SMILES [H+]
EC numbers: 1.16.3.2 (bacterial non-heme ferritin)

The same reaction in each source database:
- KEGG R13250 (Fe(II):oxygen oxidoreductase ([FeO(OH)]core-producing)): 4 Fe2+ + Oxygen + 6 H2O <=> 4 Iron(III) oxide-hydroxide + 8 H+
